S-Substituted-Glutathione (cpd28140) in ModelSEED biochemistry

formula C10H15N3O6RS, charge -1; SMILES *SC[C@H](NC(=O)CC[C@H]([NH3+])C(=O)[O-])C(=O)NCC(=O)[O-]

Synonyms: R-S-G; S-substituted glutathione; a glutathione-S-conjugate

MetaCyc S-Substituted-Glutathione

Formed in:
- GSH + RX <=> H+ + Halide + S-Substituted-Glutathione (rxn19876, EC 2.5.1.18)
- H2O [inside] + ATP [inside] + S-Substituted-Glutathione [inside] => ADP [inside] + Phosphate [inside] + H+ [inside] + S-Substituted-Glutathione [outside] (rxn44159)
Consumed in:
- H2O + S-Substituted-Glutathione <=> Glycine + S-Substituted-Glutamyl-Cysteine (rxn22976, EC 3.4.17.-, 3.4.17.b)
- H2O + S-Substituted-Glutathione <=> L-Glutamate + CPD-6262 (rxn24182, EC 3.4.19.9)